Organism: Homo sapiens

Regulation collected from pathway and interaction resources:
1. CEBPB (CCAAT/enhancer-binding protein beta) induces transcription of [this gene product] [ExTRI, GEREDB, HTRI, HTRIdb, DoRothEA confidence D; PMID 17583490, 18852215, 20638476]

Intercellular roles and location: intracellular

Target: HSD17B8
Identifier: Q92506
Protein name: (3R)-3-hydroxyacyl-CoA dehydrogenase